Ligand: dodecylphosphate
Type: synthetic organic

Targets:
- LPA2 receptor [LPAR2] (agonist, full agonist, selective; pEC50 6.2; human; PMID 12695531)
- LPA3 receptor [LPAR3] (antagonist, selective; pKi 7.0; human; PMID 12695531)